GFI1B: innate immunity interactions
Curated in InnateDB. Organism: Homo sapiens.

- BRE interacts with GFI1B (physical association). two hybrid, PMID 16713569